Candidate Homo sapiens genes, from OCR of the figure and alias matching: ABI3

Caption: Positive feedback loops in ABA biosynthesis in seeds. (A) In Positive Feedback 1, ABA produced by NCED, a rate-limiting ABA biosynthesis enzyme, induces ABIs. ABI3, and ABI5 interacts with each other while ABI4 induces ABI5 by binding its promoter region. ABI5 binds to the promoter region of a DELLA gene, such as RGL2, and up-regulates its expression. DELLA then promotes expression of XERICO, which increases ABA biosynthesis through unknown mechanism(s). In this way, the originally produced ABA in seeds enhances ABA biosynthesis through positive feedback. (B) In Positive Feedback 2, ABI5 down-regulates GA3ox, a GA biosynthesis gene, and reduces GA and GA response by GID1, a GA receptor. Reduced GA levels stabilize DELLA protein, such as RGL2, and increases ABA biosynthesis through XERICO, as described above. (C) In Positive Feedback 3, ABI4 up-regulates GA2ox, a GA deactivation gene, resulting in the same outcome as Positive Feedback 2. (D) ABI4 down regulates CYP707A, an ABA deactivation gene. Therefore, ABA starts to accumulate in seeds, which further enhances the same pathway through positive feedback. In these schemes, many other components, which may be participating in the pathways, and negative feedback loops are omitted. ABI, ABA INSENSITIVE; CYP707A, CYTOCHROME P450 707A; DELLA, D (aspartic acid) E (glutamic acid) L (leucine) L (leucine) A (alanine) protein; GA, gibberellin; GA2ox; GA 2-oxidase; GA3ox, GA 3-oxidase; GID1, GA INSENSITIVE DWARF; NCED, nine-cis-epoxycarotenoid dioxygenase; RGA, REPRESSOR OF GAI; RGL2, RGA-LIKE 2; XERICO, “XERICO” (Greek for drought tolerant). The schemes are based on Ko et al. (), Zentella et al. (), Ariizumi et al. (), Piskurewicz et al. (), Bossi et al. (), Lee et al. (), Cantoro et al. (), Kong et al. (), Lim et al. (), and Shu et al. ().
Paper: Seed dormancy and germination—emerging mechanisms and new hypotheses. Hiroyuki Nonogaki. Front Plant Sci. 2014;5:233. PMC4036127, F9
Pathway figure: Positive feedback loops in ABA biosynthesis in seeds
